Candidate Homo sapiens genes, from OCR of the figure and alias matching: LMO2, TFAP2A

Caption: Proposed regulatory pathway for seed coat mucilage biosynthesis. TTG1, EGL3/TT8, and MYB5/TT2 form a complex, which regulates GL2 and TTG2. LUH/MUM1 is independent of the other transcription factors and can activate MUM2. Since overexpression of MUM2 can only partially rescue the mum1 phenotype, LUH/MUM1 may be needed to activate other elements (the question mark) for normal mucilage production. Whether MUM2/BXL1/SBT1.7 is also regulated by AP2 and/or the MYB5/TT2-EGL3/TT8-TTG1 complex remains to be determined (dashed arrow).
Paper: The Arabidopsis Transcription Factor LUH/MUM1 Is Required for Extrusion of Seed Coat Mucilage. Jun Huang, et al. Plant Physiol. 2011 Jun;156(2):491-502. PMC3177253, F8
Pathway figure: Proposed regulatory pathway for seed coat mucilage biosynthesis
